# PROCR signalling
Organism: Mus musculus
Source: CellChatDB v2

Ligand -> receptor pairs (+ joins subunits):
Proc -> Procr+Hsp90aa1 (secreted signaling; PMID 35320720)
Proc -> Procr+F2r (secreted signaling; PMID 29217770)

Ligand-side genes: Proc (Vitamin K-dependent protein C)
Receptor genes: F2r (Proteinase-activated receptor 1); Hsp90aa1 (Heat shock protein HSP 90-alpha); Procr (Endothelial protein C receptor)